2-methyl-3-oxopropanoate (Homo sapiens): relations recorded in Recon X
Pathway Commons derived these pairs by rule from the database's reactions. Any PMIDs belong to those reactions, and may not test the pair.

2-methyl-3-oxopropanoate is produced from (R)-3-aminoisobutyric acid [PMID 5773299]; (S)-3-aminoisobutyric acid; 2-oxoglutarate(2-) [PMID 5773299]; 3-hydroxyisobutyrate [PMID 7527207, 13416257]; hydrogen peroxide [PMID 11569919, 16143537]; methylmalonic acid [PMID 1527093, 8120000, 8155713, 8634152, 9787093, 10947204 and 4 more]; pyruvate [PMID 5773299, 20018850].
2-methyl-3-oxopropanoate is used to produce (R)-3-aminoisobutyric acid [PMID 5773299]; (R)-methylmalonyl-CoA(5-) [PMID 1527093]; (S)-3-aminoisobutyric acid; 2-oxoglutarate(2-) [PMID 5773299]; 3-hydroxyisobutyrate [PMID 7527207, 13416257]; hydrogen peroxide [PMID 11569919, 16143537]; methylmalonic acid [PMID 1527093, 8120000, 8155713, 8634152, 9787093, 10947204 and 4 more]; propionyl-CoA(4-) [PMID 1527093, 10947204]; pyruvate [PMID 5773299].
2-methyl-3-oxopropanoate reacts with L-alanine [PMID 5773299]; L-glutamate(1-) [PMID 5773299]; coenzyme A(4-) [PMID 1527093, 10947204].